Zscan4a (MGI:MGI:3708481)
GO-CAM causal activity model. Organism: Mus musculus.

Annotated activities:
- Zscan4a acts causally upstream of or within embryo implantation [mutant phenotype: PMID 17553482]